# NrtR regulon

Organism: Frankia sp. CcI3
Source: RegPrecise 3
Regulator type: Transcription factor
Regulation mode: repressor
Size: 1 genes in 1 operons
Method: comparative genomics reconstruction; positions are relative to the first gene's start codon

Regulated operons:
Operon nadA
  Site: TTAGAGTCTCATCGACCATTC at -106 (score 4.9)
  nadA (Francci3_3122): Quinolinate synthetase (EC 4.1.99.-)

Biological process: NAD biosynthesis
Effector: Adenosine diphosphate ribose
Regulator family: NrtR
Regulog: NrtR - Frankineae/Propionibacterineae/Pseudonocardiaceae
